The effect of age on the hepatotoxic pathway for paracetamol-induced liver injury
Age-Related Changes in the Hepatic Pharmacology and Toxicology of Paracetamol. Sarah J. Mitchell, et al. Curr Gerontol Geriatr Res. 2011;2011:624156. PMC3135080, F4

The effect of age on the hepatotoxic pathway for paracetamol-induced liver injury. At therapeutic doses, paracetamol metabolised primarily in the livervia the Phase II metabolism (conjugation). A small amount of drug undergoes Phase I CYP450- (CYP-)mediated N-hydroxylation to form N-acetyl-p-amino-benzoquinone immine (NAPQI), a toxic metabolite which is conjugated with hepatic glutathione (GSH) and is neutralised. The major metabolites are excreted via the urine or bile by Phase III transporters. Saturation of conjugation pathways results in increased use of the CYP450 pathway, increased NAPQI formation, and increased depletion of hepatic glutathione. NAPQI can cause injury through direct cell stress, direct mitochondrial inhibition, or through immune reactions. Initial injury leads to mitochondrial dysfunction leading to either apoptosis of damaged cells, or necrosis with recovery, chronic liver injury or actual liver failure, and death as potential outcomes. Additionally, necrosis can stimulate the inflammatory response leading to cytokine release and further potentiation of the immune reaction. Ageing can act at multiple parts of the pathway to either increase (↑) or decrease (↓) susceptibility to hepatotoxicity. It must be noted, however, that this is likely to vary between individuals. The effect of ageing on Phase III transporters is somewhat unknown (?) in humans. Picture adapted from Russmann et.al., 2009 [].
